A compound

Properties
  Formula: C8H15NO7
  Exact mass: 237.0849
  Mol weight: 237.21

Reactions
  N-Acetyl-alpha-D-glucosamine + NAD+ + H2O <=> this compound + NADH + H+ (R01202, EC 1.1.1.240)
  N-Acetyl-D-glucosamine + Oxygen + H2O <=> this compound + Hydrogen peroxide (R01203, EC 1.1.3.29)
  N-Acetyl-D-glucosamino-1,5-lactone + H2O <=> this compound (R12974, EC 1.1.3.29)

Name of this compound: N-Acetyl-D-glucosaminate
KEGG compound C01133

Cross-references
  PubChem: 4364
  NIKKAJI: J672.104D
